# Guanine nucleotide-binding protein G(I)/G(S)/G(O) subunit gamma-7 (gene GNG7, UniProt P30671, BMDBP02208)

Organism: Bos taurus
Type: enzyme
General function: Involved in signal transducer activity
Specific function: Guanine nucleotide-binding proteins (G proteins) are involved as a modulator or transducer in various transmembrane signaling systems. The beta and gamma chains are required for the GTPase activity, for replacement of GDP by GTP, and for G protein-effector interaction. Plays a role in the regulation of adenylyl cyclase signaling in certain regions of the brain. Plays a role in the formation or stabilzation of a G protein heterotrimer (G(olf) subunit alpha-beta-gamma-7) that is required for adenylyl cyclase activity in the striatum (By similarity).

## Associated metabolites
Guanine